A KEGG ortholog group

## Pathways
* Cadherin signaling (map04519)

The ortholog described above: cadherin 6, type 2, K-cadherin
KEGG ortholog K06798
Symbol: CDH6

## Genes in model organisms
* Homo sapiens (human): CDH6
* Rattus norvegicus (rat): Cdh6
